Ortholog: tetratricopeptide repeat protein 6
KEGG ortholog K24929
Symbol: TTC6

Functional classification
- KEGG Orthology (KO) > Brite Hierarchies > Protein families: signaling and cellular processes > Domain-containing proteins not elsewhere classified
- Domain-containing proteins not elsewhere classified > Other domain-containing proteins > Tetratricopeptide repeat-containing proteins

Genes in model organisms
- Homo sapiens (human): TTC6
- Mus musculus (house mouse): Ttc6
- Rattus norvegicus (rat): Ttc6
- Danio rerio (zebrafish): ttc6
